A model of the inhibitor of growth (ING) 2 signaling pathway
Reviewing the current classification of inhibitor of growth family proteins. Motoko Unoki, et al. Cancer Sci. ;100(7):1173-1179. PMC2790152, F3

A model of the inhibitor of growth (ING) 2 signaling pathway. (a) In normal cells, retinol binding protein (RBP) 1 may allow recruitment of the mSin3–histone deacetylase (HDAC) complex by retinoblastoma (Rb) tumor suppressor proteins to induce cell cycle arrest by repressing E2F-dependent transcription and DNA replication origins. The tumor suppressor p53 also monitors abnormal cell proliferation through suppression of genes associates with cell proliferation, including ING2 (ING2a). (b) In cancer cells, upregulated ING2 may recruit sirtuin (SIRT) 1 to the RBP1–mSin3–HDAC complex. The recruited SIRT1 may inhibit RBP1-associated mSin3A–HDAC1 activity, leading to activation of E2F. The activated E2F may promote cell proliferation. Upregulated ING2 (ING2a) may suppress p53 functions to facilitate exacerbation of cancers.

Text mining of the figure suggests these Homo sapiens genes: RBP1, E2F1, ING2, SIRT1
